Cpsf3: innate immunity interactions
Curated in InnateDB. Organism: Mus musculus.

Eed interacts with Cpsf3 (physical association). coimmunoprecipitation, stem cell, embryo, PMID 24457600; affinity chromatography technology, PMID 24457600